NPC subcomplex (NUP98, NUP107, NUP133, NUP160)

Organism: Homo sapiens

Subunits:
Nuclear pore complex protein Nup107 (NUP107, UniProt P57740). Plays a role in the nuclear pore complex (NPC) assembly and/or maintenance. Required for the assembly of peripheral proteins into the NPC. May anchor NUP62 to the NPC.
Nuclear pore complex protein Nup133 (NUP133, UniProt Q8WUM0). Involved in poly(A)+ RNA transport.
Nuclear pore complex protein Nup160 (NUP160, UniProt Q12769). Involved in poly(A)+ RNA transport.
Nuclear pore complex protein Nup98-Nup96 (NUP98, UniProt P52948). Plays a role in the nuclear pore complex (NPC) assembly and/or maintenance. Nup98 and Nup96 are involved in the bidirectional transport across the NPC. May anchor NUP153 and TPR to the NPC.